Relations of Homo sapiens DCP1B in Comparative Toxicogenomics Database, through Pathway Commons
Pathway Commons computed the links between genes from records about chemicals. Many just mean that two genes share a chemical or a treatment in the cited papers.

DCP1B has its state changed by OGA.
DCP1B is affected by 5-chloro-7-iodoquinolin-8-ol [PMID 22415087]; FR900359 [PMID 37730182]; aflatoxin B1 [PMID 20106945, 21632981]; benzo[a]pyrene [PMID 20064835, 20106945, 21632981, 22228805, 27901495]; cadmium atom [PMID 35301059]; caffeine [PMID 35688186]; copper(II) sulfate [PMID 19549813]; enzyme inhibitor [PMID 23301498]; ethyl methanesulfonate [PMID 23649840]; formaldehyde [PMID 20655997, 23649840]; lead(0) [PMID 19921347]; menadione [PMID 20044591]; methyl methanesulfonate [PMID 23649840]; paracetamol [PMID 21420995]; quercetin [PMID 21632981]; sunitinib [PMID 31533062]; urethane [PMID 28818685]; valproic acid [PMID 23179753, 25979313, 28001369]; zinc dichloride [PMID 22415087].